cell division cycle-associated protein 3
KEGG ortholog K28487
Symbol: CDCA3

Genes in model organisms:
  Homo sapiens (human): CDCA3
